Pathway figure: Ethanol Preconditioning of Rat Cerebellar Cultures Targets Nmda Receptors to the Synapse and Enhances Peroxiredoxin 2 Expression
Paper: Ethanol Preconditioning of Rat Cerebellar Cultures Targets Nmda Receptors to the Synapse and Enhances Peroxiredoxin 2 Expression. Robert M. Mitchell, et al. Brain Res. ;1642:163-169. PMC5751744, F5

Caption: MEP increases phospho-activation of Src and Pyk2 by day 2 of treatment. These kinases are known to mediate synaptic localization of NMDARs by phosphorylation of their C-terminal regulatory domains, which occludes internalization by clathrin/AP2-mediated endocytosis. Increased expression of NMDAR subunits in combination with PSD-95 () results in enhanced synaptically-localized receptor complex. Synaptic NMDAR activity increases neuronal antioxidant defenses in the form of upregulating Prx2 and resultant neuroprotection. This pathway can be circumvented by D3T, which lends support to the speculation that naturally occurring phytochemicals in combination with extrasynaptic NMDAR blockers may act synergistically to combat redox stress-related neurodegenerative processes.
